One subsystem of iWFL_1372, a genome-scale metabolic model of Escherichia coli W: 326 reactions and 242 genes (part 1 of 3).

- 1,2-Diacyl-sn-glycerol (dihexadecanoyl, n-C16:0) [periplasm] => 1,2-Diacyl-sn-glycerol (dihexadecanoyl, n-C16:0) [cytosol]. 1,2 diacylglycerol transport via flipping (periplasm to cytoplasm, n-C16:0), no gene assigned. MetaNetX MNXR94678.
- 1,2-Diacyl-sn-glycerol (dihexadec-9-enoyl, n-C16:1) [periplasm] => 1,2-Diacyl-sn-glycerol (dihexadec-9-enoyl, n-C16:1) [cytosol]. 1,2 diacylglycerol transport via flipping (periplasm to cytoplasm, n-C16:1), no gene assigned. MetaNetX MNXR94679.
- 1,2-Diacyl-sn-glycerol (dioctadecanoyl, n-C18:0) [periplasm] => 1,2-Diacyl-sn-glycerol (dioctadecanoyl, n-C18:0) [cytosol]. 1,2 diacylglycerol transport via flipping (periplasm to cytoplasm, n-C18:0), no gene assigned. MetaNetX MNXR94680.
- 1,2-Diacyl-sn-glycerol (dioctadec-11-enoyl, n-C18:1) [periplasm] => 1,2-Diacyl-sn-glycerol (dioctadec-11-enoyl, n-C18:1) [cytosol]. 1,2 diacylglycerol transport via flipping (periplasm to cytoplasm, n-C18:1), no gene assigned. MetaNetX MNXR94681.
- (R)-Propane-1,2-diol [periplasm] <=> (R)-Propane-1,2-diol [cytosol]. (R)-Propane-1,2-diol facilitated transport (periplasm), no gene assigned. MetaNetX MNXR94683.
- (S)-Propane-1,2-diol [periplasm] <=> (S)-Propane-1,2-diol [cytosol]. (S)-Propane-1,2-diol facilitated transport (periplasm), no gene assigned. MetaNetX MNXR94684.
- 1,4-alpha-D-glucan [periplasm] + ATP [cytosol] + H2O [cytosol] => 1,4-alpha-D-glucan [cytosol] + ADP [cytosol] + H+ [cytosol] + Phosphate [cytosol]. 1,4-alpha-D-glucan transport via ABC system (periplasm), encoded by malE [ECW_m4397] and malF [ECW_m4396] and malG [ECW_m4395] and malK [ECW_m4399]. MetaNetX MNXR94693.
- 2,3-diaminopropionate [periplasm] + H+ [periplasm] => 2,3-diaminopropionate [cytosol] + H+ [cytosol]. 2,3-diaminopropionate transport in via proton symport, no gene assigned. MetaNetX MNXR94727.
- 2-dodecanoyl-sn-glycerol 3-phosphate [periplasm] => 2-dodecanoyl-sn-glycerol 3-phosphate [cytosol]. 2-Acyl-sn-glycero-3-phosphatidate (n-C12:0) transporter via facilitated diffusion (periplasm), encoded by lplT [ECW_m3078]. MetaNetX MNXR94743.
- 2-tetradecanoyl-sn-glycerol 3-phosphate [periplasm] => 2-tetradecanoyl-sn-glycerol 3-phosphate [cytosol]. 2-Acyl-sn-glycero-3-phosphatidate (n-C14:0) transporter via facilitated diffusion (periplasm), encoded by lplT [ECW_m3078]. MetaNetX MNXR94744.
- 2-tetradec-7-enoyl-sn-glycerol 3-phosphate [periplasm] => 2-tetradec-7-enoyl-sn-glycerol 3-phosphate [cytosol]. 2-Acyl-sn-glycero-3-phosphatidate (n-C14:1) transporter via facilitated diffusion (periplasm), encoded by lplT [ECW_m3078]. MetaNetX MNXR94745.
- 2-hexadecanoyl-sn-glycerol 3-phosphate [periplasm] => 2-hexadecanoyl-sn-glycerol 3-phosphate [cytosol]. 2-Acyl-sn-glycero-3-phosphatidate (n-C16:0) transporter via facilitated diffusion (periplasm), encoded by lplT [ECW_m3078]. MetaNetX MNXR94746.
- 2-hexadec-9-enoyl-sn-glycerol 3-phosphate [periplasm] => 2-hexadec-9-enoyl-sn-glycerol 3-phosphate [cytosol]. 2-Acyl-sn-glycero-3-phosphatidate (n-C16:1) transporter via facilitated diffusion (periplasm), encoded by lplT [ECW_m3078]. MetaNetX MNXR94747.
- 2-octadecanoyl-sn-glycerol 3-phosphate [periplasm] => 2-octadecanoyl-sn-glycerol 3-phosphate [cytosol]. 2-Acyl-sn-glycero-3-phosphatidate (n-C18:0) transporter via facilitated diffusion (periplasm), encoded by lplT [ECW_m3078]. MetaNetX MNXR94748.
- 2-octadec-11-enoyl-sn-glycerol 3-phosphate [periplasm] => 2-octadec-11-enoyl-sn-glycerol 3-phosphate [cytosol]. 2-Acyl-sn-glycero-3-phosphatidate (n-C18:1) transporter via facilitated diffusion (periplasm), encoded by lplT [ECW_m3078]. MetaNetX MNXR94749.
- 2-Acyl-sn-glycero-3-phosphoethanolamine (n-C12:0) [periplasm] => 2-Acyl-sn-glycero-3-phosphoethanolamine (n-C12:0) [cytosol]. 2-Acyl-sn-glycero-3-phosphoethanolamine (n-C12:0) transporter via facilitated diffusion (periplasm), encoded by lplT [ECW_m3078]. MetaNetX MNXR94750.
- 2-Acyl-sn-glycero-3-phosphoethanolamine (n-C14:0) [periplasm] => 2-Acyl-sn-glycero-3-phosphoethanolamine (n-C14:0) [cytosol]. 2-Acyl-sn-glycero-3-phosphoethanolamine (n-C14:0) transporter via facilitated diffusion (periplasm), encoded by lplT [ECW_m3078]. MetaNetX MNXR94751.
- 2-Acyl-sn-glycero-3-phosphoethanolamine (n-C14:1) [periplasm] => 2-Acyl-sn-glycero-3-phosphoethanolamine (n-C14:1) [cytosol]. 2-Acyl-sn-glycero-3-phosphoethanolamine (n-C14:1) transporter via facilitated diffusion (periplasm), encoded by lplT [ECW_m3078]. MetaNetX MNXR94752.
- 2-Acyl-sn-glycero-3-phosphoethanolamine (n-C16:0) [periplasm] => 2-Acyl-sn-glycero-3-phosphoethanolamine (n-C16:0) [cytosol]. 2-Acyl-sn-glycero-3-phosphoethanolamine (n-C16:0) transporter via facilitated diffusion (periplasm), encoded by lplT [ECW_m3078]. MetaNetX MNXR94753.
- 2-Acyl-sn-glycero-3-phosphoethanolamine (n-C16:1) [periplasm] => 2-Acyl-sn-glycero-3-phosphoethanolamine (n-C16:1) [cytosol]. 2-Acyl-sn-glycero-3-phosphoethanolamine (n-C16:1) transporter via facilitated diffusion (periplasm), encoded by lplT [ECW_m3078]. MetaNetX MNXR94754.
- 2-Acyl-sn-glycero-3-phosphoethanolamine (n-C18:0) [periplasm] => 2-Acyl-sn-glycero-3-phosphoethanolamine (n-C18:0) [cytosol]. 2-Acyl-sn-glycero-3-phosphoethanolamine (n-C18:0) transporter via facilitated diffusion (periplasm), encoded by lplT [ECW_m3078]. MetaNetX MNXR94755.
- 2-Acyl-sn-glycero-3-phosphoethanolamine (n-C18:1) [periplasm] => 2-Acyl-sn-glycero-3-phosphoethanolamine (n-C18:1) [cytosol]. 2-Acyl-sn-glycero-3-phosphoethanolamine (n-C18:1) transporter via facilitated diffusion (periplasm), encoded by lplT [ECW_m3078]. MetaNetX MNXR94756.
- 2-Acyl-sn-glycero-3-phosphoglycerol (n-C12:0) [periplasm] => 2-Acyl-sn-glycero-3-phosphoglycerol (n-C12:0) [cytosol]. 2-Acyl-sn-glycero-3-phosphoglycerol (n-C12:0) transporter via facilitated diffusion (periplasm), encoded by lplT [ECW_m3078]. MetaNetX MNXR94764.
- 2-Acyl-sn-glycero-3-phosphoglycerol (n-C14:0) [periplasm] => 2-Acyl-sn-glycero-3-phosphoglycerol (n-C14:0) [cytosol]. 2-Acyl-sn-glycero-3-phosphoglycerol (n-C14:0) transporter via facilitated diffusion (periplasm), encoded by lplT [ECW_m3078]. MetaNetX MNXR94765.
- 2-Acyl-sn-glycero-3-phosphoglycerol (n-C14:1) [periplasm] => 2-Acyl-sn-glycero-3-phosphoglycerol (n-C14:1) [cytosol]. 2-Acyl-sn-glycero-3-phosphoglycerol (n-C14:1) transporter via facilitated diffusion (periplasm), encoded by lplT [ECW_m3078]. MetaNetX MNXR94766.
- 2-Acyl-sn-glycero-3-phosphoglycerol (n-C16:0) [periplasm] => 2-Acyl-sn-glycero-3-phosphoglycerol (n-C16:0) [cytosol]. 2-Acyl-sn-glycero-3-phosphoglycerol (n-C16:0) transporter via facilitated diffusion (periplasm), encoded by lplT [ECW_m3078]. MetaNetX MNXR94767.
- 2-Acyl-sn-glycero-3-phosphoglycerol (n-C16:1) [periplasm] => 2-Acyl-sn-glycero-3-phosphoglycerol (n-C16:1) [cytosol]. 2-Acyl-sn-glycero-3-phosphoglycerol (n-C16:1) transporter via facilitated diffusion (periplasm), encoded by lplT [ECW_m3078]. MetaNetX MNXR94768.
- 2-Acyl-sn-glycero-3-phosphoglycerol (n-C18:0) [periplasm] => 2-Acyl-sn-glycero-3-phosphoglycerol (n-C18:0) [cytosol]. 2-Acyl-sn-glycero-3-phosphoglycerol (n-C18:0) transporter via facilitated diffusion (periplasm), encoded by lplT [ECW_m3078]. MetaNetX MNXR94769.
- 2-Acyl-sn-glycero-3-phosphoglycerol (n-C18:1) [periplasm] => 2-Acyl-sn-glycero-3-phosphoglycerol (n-C18:1) [cytosol]. 2-Acyl-sn-glycero-3-phosphoglycerol (n-C18:1) transporter via facilitated diffusion (periplasm), encoded by lplT [ECW_m3078]. MetaNetX MNXR94770.
- 1,2-Diacyl-sn-glycerol (didodecanoyl, n-C12:0) [periplasm] => 1,2-Diacyl-sn-glycerol (didodecanoyl, n-C12:0) [cytosol]. 1,2 diacylglycerol transport via flipping (periplasm to cytoplasm, n-C12:0), no gene assigned. MetaNetX MNXR94675.
- 1,2-Diacyl-sn-glycerol (ditetradecanoyl, n-C14:0) [periplasm] => 1,2-Diacyl-sn-glycerol (ditetradecanoyl, n-C14:0) [cytosol]. 1,2 diacylglycerol transport via flipping (periplasm to cytoplasm, n-C14:0), no gene assigned. MetaNetX MNXR94676.
- 1,2-Diacyl-sn-glycerol (ditetradec-7-enoyl, n-C14:1) [periplasm] => 1,2-Diacyl-sn-glycerol (ditetradec-7-enoyl, n-C14:1) [cytosol]. 1,2 diacylglycerol transport via flipping (periplasm to cytoplasm, n-C14:1), no gene assigned. MetaNetX MNXR94677.
- 5-Dehydro-D-gluconate [periplasm] + H+ [periplasm] <=> 5-Dehydro-D-gluconate [cytosol] + H+ [cytosol]. 5-Dehydro-D-gluconate transport via proton symport, reversible (periplasm), encoded by idnT [ECW_m4625]. Rhea 28820, 28822; MetaNetX MNXR95066.
- 5-Methylthio-D-ribose [cytosol] + H+ [cytosol] => 5-Methylthio-D-ribose [periplasm] + H+ [periplasm]. 5-Methylthio-D-ribose transport via proton symport (periplasm), no gene assigned. MetaNetX MNXR95090.
- 3-Hydroxypropanoate [cytosol] + H+ [cytosol] => 3-Hydroxypropanoate [periplasm] + H+ [periplasm]. 3-hydroxypropionate transport via proton symport (periplasm), no gene assigned. MetaNetX MNXR94905.
- Acetaldehyde [periplasm] <=> Acetaldehyde [cytosol]. Acetaldehyde reversible transport (periplasm), spontaneous (no gene). MetaNetX MNXR95212.
- N-Acetyl-D-glucosamine [periplasm] + Phosphoenolpyruvate [cytosol] => N-Acetyl-D-glucosamine 6-phosphate [cytosol] + Pyruvate [cytosol]. N-Acetyl-D-glucosamine transport via PEP:Pyr PTS  (periplasm), encoded by (crr [ECW_m2646] and ptsG [ECW_m1209] and ptsH [ECW_m2644] and ptsI [ECW_m2645]) or (nagE [ECW_m0730] and ptsH [ECW_m2644] and ptsI [ECW_m2645]). MetaNetX MNXR95253.
- H+ [periplasm] + Pyruvate [periplasm] <=> H+ [cytosol] + Pyruvate [cytosol]. Pyruvate reversible transport via proton symport (periplasm), no gene assigned. MetaNetX MNXR103385.
- Adenosylcobalamin [periplasm] + ATP [cytosol] + H2O [cytosol] => Adenosylcobalamin [cytosol] + ADP [cytosol] + H+ [cytosol] + Phosphate [cytosol]. Adenosylcobalamin transport via ABC system (periplasm), encoded by btuC [ECW_m1880] and btuD [ECW_m1878] and btuF [ECW_m0155]. MetaNetX MNXR95471.
- N-Acetyl-D-mannosamine [periplasm] + Phosphoenolpyruvate [cytosol] => N-Acetyl-D-mannosamine 6-phosphate [cytosol] + Pyruvate [cytosol]. N-acetyl-D-mannosamine transport via PTS  (periplasm), encoded by manX [ECW_m1987] and manY [ECW_m1988] and manZ [ECW_m1989] and ptsH [ECW_m2644] and ptsI [ECW_m2645]. MetaNetX MNXR95275.
- N-Acetylmuramate [periplasm] + Phosphoenolpyruvate [cytosol] => N-acetylmuramate 6-phosphate [cytosol] + Pyruvate [cytosol]. N-acetylmuramate transport via PEP:Pyr PTS (periplasm), encoded by crr [ECW_m2646] and murP [ECW_m2657] and ptsH [ECW_m2644] and ptsI [ECW_m2645]. MetaNetX MNXR95278.
- N-Acetylneuraminate [periplasm] + H+ [periplasm] => N-Acetylneuraminate [cytosol] + H+ [cytosol]. N-acetylneuraminate proton symport (periplasm), encoded by nanT [ECW_m3491]. Rhea 28990, 28989; MetaNetX MNXR95291.
- O-Acetyl-L-serine [cytosol] => O-Acetyl-L-serine [periplasm]. O-Acetyl-L-serine export via facilitated transport, encoded by eamB [ECW_m2807] or eamA [ECW_m1668]. Rhea 29659, 29660; MetaNetX MNXR95416.
- Acetate [periplasm] + H+ [periplasm] <=> Acetate [cytosol] + H+ [cytosol]. Acetate reversible transport via proton symport (periplasm), no gene assigned. MetaNetX MNXR95429.
- Acetate [periplasm] + Sodium [periplasm] => Acetate [cytosol] + Sodium [cytosol]. Na+/Acetate symport (periplasm), encoded by actP [ECW_m4433]. MetaNetX MNXR95430.
- 2-Oxoglutarate [periplasm] + H+ [periplasm] <=> 2-Oxoglutarate [cytosol] + H+ [cytosol]. 2-oxoglutarate reversible transport via symport (periplasm), encoded by kgtP [ECW_m2816]. Rhea 29011, 29013; MetaNetX MNXR95661.
- Adenine [periplasm] + H+ [periplasm] <=> Adenine [cytosol] + H+ [cytosol]. Adenine transport via proton symport (reversible) (periplasm), encoded by xanP [ECW_m3931] or yieG [ECW_m4013]. Rhea 28722, 28720; MetaNetX MNXR95446.
- D-Alanyl-D-alanine [periplasm] + ATP [cytosol] + H2O [cytosol] => ADP [cytosol] + D-Alanyl-D-alanine [cytosol] + H+ [cytosol] + Phosphate [cytosol]. D-alanyl-D-alanine (DalaDala) transport via ABC system (periplasm), encoded by (ddpA [ECW_m1615] and ddpB [ECW_m1614] and ddpC [ECW_m1613] and ddpD [ECW_m1612] and ddpF [ECW_m1611]) or (dppA [ECW_m3810] and dppB [ECW_m3809] and dppC [ECW_m3808] and dppD [ECW_m3807] and dppF [ECW_m3806]). MetaNetX MNXR95677.
- L-Alanine [periplasm] + ATP [cytosol] + H2O [cytosol] => ADP [cytosol] + L-Alanine [cytosol] + H+ [cytosol] + Phosphate [cytosol]. L-alanine transport via ABC system (periplasm), encoded by livF [ECW_m3713] and livG [ECW_m3714] and livH [ECW_m3716] and livJ [ECW_m3721] and livM [ECW_m3715]. MetaNetX MNXR95703.
- L-Alanine [periplasm] + H+ [periplasm] <=> L-Alanine [cytosol] + H+ [cytosol]. L-alanine transport in via proton symport (periplasm), no gene assigned. Rhea 29446, 29444; MetaNetX MNXR95704.
- Adenosine [periplasm] + H+ [periplasm] => Adenosine [cytosol] + H+ [cytosol]. Adenosine transport in via proton symport (periplasm), encoded by nupG [ECW_m3222] or nupC [ECW_m2625]. Rhea 29988, 29990; MetaNetX MNXR95461.
- L-Alanine [periplasm] + H+ [periplasm] => L-Alanine [cytosol] + H+ [cytosol]. L-alanine transport in via proton symport (periplasm), encoded by cycA [ECW_m4572]. Rhea 29446, 29444; MetaNetX MNXR95704.
- L-Alanine [periplasm] + Sodium [periplasm] => L-Alanine [cytosol] + Sodium [cytosol]. L-alanine transport in via sodium symport (periplasm), encoded by yaaJ [ECW_m0008]. Rhea 29286, 29283; MetaNetX MNXR95692.
- Allantoin [periplasm] + H+ [periplasm] <=> Allantoin [cytosol] + H+ [cytosol]. Allantoin transport in via proton symport (periplasm), encoded by ybbW [ECW_m0582]. MetaNetX MNXR95770.
- Arbutin [periplasm] + Phosphoenolpyruvate [cytosol] => Arbutin 6-phosphate [cytosol] + Pyruvate [cytosol]. Arbutin transport via PEP:Pyr PTS (periplasm), encoded by (bglF [ECW_m4021] and ptsH [ECW_m2644] and ptsI [ECW_m2645]) or (ascF [ECW_m2914] and ptsH [ECW_m2644] and ptsI [ECW_m2645]). Rhea 34944, 34945; MetaNetX MNXR95932.
- L-Asparagine [periplasm] + ATP [cytosol] + H2O [cytosol] => ADP [cytosol] + L-Asparagine [cytosol] + H+ [cytosol] + Phosphate [cytosol]. L-asparagine transport via ABC system (periplasm), no gene assigned. MetaNetX MNXR96065.
- L-Asparagine [periplasm] + H+ [periplasm] <=> L-Asparagine [cytosol] + H+ [cytosol]. L-asparagine reversible transport via proton symport (periplasm), encoded by ansP [ECW_m1581]. MetaNetX MNXR96066.
- Arsenite [cytosol] + ATP [cytosol] + H2O [cytosol] => ADP [cytosol] + Arsenite [periplasm] + H+ [cytosol] + Phosphate [cytosol]. Arsenite efflux via ATP hydrolysis (periplasm) (EC 3.6.3.16), encoded by arsB [ECW_m3762]. Rhea 11351, 11348; MetaNetX MNXR96072.
- L-Aspartate [periplasm] + ATP [cytosol] + H2O [cytosol] => ADP [cytosol] + L-Aspartate [cytosol] + H+ [cytosol] + Phosphate [cytosol]. L-aspartate transport via ABC system (periplasm) (EC 3.6.3.21), encoded by gltI [ECW_m0710] and gltJ [ECW_m0708] and gltK [ECW_m0707] and gltL [ECW_m0706]. Rhea 29039, 29040; MetaNetX MNXR96103.
- L-Aspartate [periplasm] + H+ [periplasm] <=> L-Aspartate [cytosol] + H+ [cytosol]. L-aspartate transport in via proton symport (periplasm), no gene assigned. MetaNetX MNXR96106.
- L-Aspartate [periplasm] + 2 H+ [periplasm] => L-Aspartate [cytosol] + 2 H+ [cytosol]. Aspartate transport via proton symport (2 H) (periplasm), encoded by dctA [ECW_m3791]. Rhea 29288, 29289; MetaNetX MNXR96104.
- L-Aspartate [periplasm] + 3 H+ [periplasm] => L-Aspartate [cytosol] + 3 H+ [cytosol]. L-asparate transport via proton symport (3 H) (periplasm), encoded by dcuA [ECW_m4499] or dcuB [ECW_m4483]. MetaNetX MNXR96105.
- L-Aspartate [periplasm] + H+ [periplasm] => L-Aspartate [cytosol] + H+ [cytosol]. L-aspartate transport in via proton symport (periplasm), encoded by gltP [ECW_m4443]. MetaNetX MNXR96106.
- Aerobactin [periplasm] + ATP [cytosol] + H2O [cytosol] => ADP [cytosol] + Aerobactin [cytosol] + H+ [cytosol] + Phosphate [cytosol]. Aerobactin transport via ABC system (periplasm), encoded by fhuB [ECW_m0150] and fhuC [ECW_m0148] and fhuD [ECW_m0149]. MetaNetX MNXR95927.
- ATP [cytosol] + Cys Gly [periplasm] + H2O [cytosol] => ADP [cytosol] + Cys Gly [cytosol] + H+ [cytosol] + Phosphate [cytosol]. L-Cysteinylglycine (Cys-Gly) transport via ABC system (periplasm), encoded by dppA [ECW_m3810] and dppB [ECW_m3809] and dppC [ECW_m3808] and dppD [ECW_m3807] and dppF [ECW_m3806]. MetaNetX MNXR96656.
- Beta-Alanine [periplasm] + H+ [periplasm] => Beta-Alanine [cytosol] + H+ [cytosol]. Beta-alanine transport in via proton symport (periplasm), encoded by cycA [ECW_m4572]. Rhea 29460, 29459; MetaNetX MNXR96212.
- Propanal [cytosol] <=> Propanal [periplasm]. Propanal transport via channel (periplasm), no gene assigned. MetaNetX MNXR103071.
- ATP [cytosol] + Choline [periplasm] + H2O [cytosol] => ADP [cytosol] + Choline [cytosol] + H+ [cytosol] + Phosphate [cytosol]. Choline transport via ABC system (periplasm), encoded by yehW [ECW_m2330] and yehX [ECW_m2331] and yehY [ECW_m2332] and osmF [ECW_m2333]. Rhea 38715, 38718; MetaNetX MNXR96691.
- Biotin [periplasm] + H+ [periplasm] => Biotin [cytosol] + H+ [cytosol]. Biotin transport via proton symport (periplasm), no gene assigned. MetaNetX MNXR96334.
- Choline [periplasm] + H+ [periplasm] => Choline [cytosol] + H+ [cytosol]. Choline transport via proton symport (periplasm), encoded by betT [ECW_m0388] or yeaV [ECW_m1970]. Rhea 28843, 28845; MetaNetX MNXR96692.
- ATP [cytosol] + Butanesulfonate [periplasm] + H2O [cytosol] => ADP [cytosol] + Butanesulfonate [cytosol] + H+ [cytosol] + Phosphate [cytosol]. Butanesulfonate transport via ABC system (periplasm), encoded by (ssuA [ECW_m1046] and ssuB [ECW_m1043] and ssuC [ECW_m1044]) or (tauA [ECW_m0439] and tauB [ECW_m0440] and tauC [ECW_m0441]). MetaNetX MNXR96350.
- N,N'-diacetylchitobiose [periplasm] + Phosphoenolpyruvate [cytosol] => Diacetylchitobiose-6-phosphate [cytosol] + Pyruvate [cytosol]. Chitobiose transport via PEP:Pyr PTS (periplasm), encoded by ptsI [ECW_m2645]. MetaNetX MNXR138170.
- ATP [cytosol] + Cobinamide [periplasm] + H2O [cytosol] => ADP [cytosol] + Cobinamide [cytosol] + H+ [cytosol] + Phosphate [cytosol]. Cobinamide transport via ABC system (uptake, periplasm) (EC 3.6.3.33), encoded by btuC [ECW_m1880] and btuD [ECW_m1878] and btuF [ECW_m0155]. MetaNetX MNXR96467.
- ATP [cytosol] + Cob(I)alamin [periplasm] + H2O [cytosol] => ADP [cytosol] + Cob(I)alamin [cytosol] + H+ [cytosol] + Phosphate [cytosol]. Cob(1)alamin transport via ABC system (periplasm) (EC 3.6.3.33), encoded by btuC [ECW_m1880] and btuD [ECW_m1878] and btuF [ECW_m0155]. MetaNetX MNXR96471.
- CO2 [periplasm] <=> CO2 [cytosol]. CO2 transporter via diffusion (periplasm), spontaneous (no gene). MetaNetX MNXR96810.
- ATP [cytosol] + Coprogen [periplasm] + H2O [cytosol] => ADP [cytosol] + Coprogen [cytosol] + H+ [cytosol] + Phosphate [cytosol]. Coprogen transport via ABC system (periplasm), encoded by fhuB [ECW_m0150] and fhuC [ECW_m0148] and fhuD [ECW_m0149]. MetaNetX MNXR96873.
- Cytidine [periplasm] + H+ [periplasm] => Cytidine [cytosol] + H+ [cytosol]. Cytidine transport in via proton symport (periplasm), encoded by nupC [ECW_m2625] or nupG [ECW_m3222]. Rhea 29986, 29984; MetaNetX MNXR97044.
- H+ [periplasm] + D-Lactate [periplasm] <=> H+ [cytosol] + D-Lactate [cytosol]. D-lactate transport via proton symport (periplasm), encoded by lldP [ECW_m3882] or entD [ECW_m0637]. MetaNetX MNXR97838.
- ATP [cytosol] + L-Carnitine [periplasm] + H2O [cytosol] => ADP [cytosol] + L-Carnitine [cytosol] + H+ [cytosol] + Phosphate [cytosol]. L-carnitine transport via ABC system (periplasm), encoded by proV [ECW_m2874] and proW [ECW_m2875] and proX [ECW_m2876]. Rhea 38719, 38722; MetaNetX MNXR96905.
- L-Carnitine [periplasm] + H+ [periplasm] <=> L-Carnitine [cytosol] + H+ [cytosol]. L-carnitine outward transport (H+ antiport), encoded by proP [ECW_m4471]. MetaNetX MNXR96907.
- L-Carnitine [periplasm] + Gamma-butyrobetaine [cytosol] => L-Carnitine [cytosol] + Gamma-butyrobetaine [periplasm]. Carnitine/butyrobetaine antiporter (periplasm), encoded by caiT [ECW_m0040]. Rhea 29427, 29430; MetaNetX MNXR96908.
- Deoxyadenosine [periplasm] + H+ [periplasm] => Deoxyadenosine [cytosol] + H+ [cytosol]. Deoxyadenosine transport in via proton symport (periplasm), encoded by nupG [ECW_m3222] or nupC [ECW_m2625]. Rhea 29982, 29979; MetaNetX MNXR97080.
- Cytosine [periplasm] + H+ [periplasm] => Cytosine [cytosol] + H+ [cytosol]. Cytosine transport in via proton symport (periplasm), encoded by codB [ECW_m0414]. Rhea 29937, 29935; MetaNetX MNXR96929.
- ATP [cytosol] + Crotonobetaine [periplasm] + H2O [cytosol] => ADP [cytosol] + Crotonobetaine [cytosol] + H+ [cytosol] + Phosphate [cytosol]. Crotonobetaine transport via ABC system (periplasm), encoded by proV [ECW_m2874] and proW [ECW_m2875] and proX [ECW_m2876]. MetaNetX MNXR96938.
- Crotonobetaine [periplasm] + H+ [periplasm] <=> Crotonobetaine [cytosol] + H+ [cytosol]. Cronobetaine outward transport (H+ antiport), encoded by proP [ECW_m4471]. MetaNetX MNXR96939.
- D-Alanine [periplasm] + H+ [periplasm] => D-Alanine [cytosol] + H+ [cytosol]. D-alanine transport in via proton symport (periplasm), encoded by cycA [ECW_m4572]. Rhea 28903, 28904; MetaNetX MNXR97135.
- Meso-2,6-Diaminoheptanedioate [periplasm] + ATP [cytosol] + H2O [cytosol] => Meso-2,6-Diaminoheptanedioate [cytosol] + ADP [cytosol] + H+ [cytosol] + Phosphate [cytosol]. M-diaminopimelic acid ABC transport (periplasm), no gene assigned. MetaNetX MNXR97146.
- Cyanate [periplasm] + H+ [periplasm] => Cyanate [cytosol] + H+ [cytosol]. Cyanate transport via proton symport (periplasm), encoded by cynX [ECW_m0419]. Rhea 29233, 29232; MetaNetX MNXR96962.
- ATP [cytosol] + D-Cysteine [periplasm] + H2O [cytosol] => ADP [cytosol] + D-Cysteine [cytosol] + H+ [cytosol] + Phosphate [cytosol]. D-cysteine uptake via ABC system (periplasm), no gene assigned. MetaNetX MNXR96996.
- Deoxycytidine [periplasm] + H+ [periplasm] => Deoxycytidine [cytosol] + H+ [cytosol]. Deoxycytidine transport in via proton symport (periplasm), encoded by nupC [ECW_m2625] or nupG [ECW_m3222]. Rhea 29975, 29976; MetaNetX MNXR97209.
- Dihydroxyacetone [periplasm] <=> Dihydroxyacetone [cytosol]. Dihydroxyacetone transport via facilitated diffusion (periplasm), no gene assigned. MetaNetX MNXR97367.
- 2-Dehydro-3-deoxy-D-gluconate [periplasm] + H+ [periplasm] <=> 2-Dehydro-3-deoxy-D-gluconate [cytosol] + H+ [cytosol]. 2-dehydro-3-deoxy-D-gluconate transport via proton symport, reversible (periplasm), encoded by kdgT [ECW_m4218]. Rhea 29945, 29943; MetaNetX MNXR138207.
- H+ [periplasm] + D-Serine [periplasm] => H+ [cytosol] + D-Serine [cytosol]. D-serine transport in via proton symport (periplasm), encoded by cycA [ECW_m4572]. MetaNetX MNXR97798.
- Deoxyguanosine [periplasm] + H+ [periplasm] => Deoxyguanosine [cytosol] + H+ [cytosol]. Deoxyguanosine transport in via proton symport (periplasm), encoded by nupG [ECW_m3222]. MetaNetX MNXR97325.
- Deoxyuridine [periplasm] + H+ [periplasm] => Deoxyuridine [cytosol] + H+ [cytosol]. Deoxyuridine transport in via proton symport (periplasm), encoded by nupG [ECW_m3222] or nupC [ECW_m2625]. Rhea 29970, 29969; MetaNetX MNXR97820.
- Ethanolamine [periplasm] + H+ [periplasm] => Ethanolamine [cytosol] + H+ [cytosol]. Ethanolamine transport in via proton symport, no gene assigned. MetaNetX MNXR97975.
- ATP [cytosol] + Ethanesulfonate [periplasm] + H2O [cytosol] => ADP [cytosol] + Ethanesulfonate [cytosol] + H+ [cytosol] + Phosphate [cytosol]. Ethanesulfonate transport via ABC system (periplasm), encoded by ssuA [ECW_m1046] and ssuB [ECW_m1043] and ssuC [ECW_m1044]. MetaNetX MNXR97977.
- Ethanol [periplasm] <=> Ethanol [cytosol]. Ethanol reversible transport via diffusion (periplasm), spontaneous (no gene). Rhea 35269, 35267; MetaNetX MNXR97980.
- D-Fructose 6-phosphate [periplasm] + 2 Phosphate [cytosol] => D-Fructose 6-phosphate [cytosol] + 2 Phosphate [periplasm]. Fructose-6-phosphate transport via phosphate antiport (periplasm), encoded by uhpT [ECW_m3964]. MetaNetX MNXR99079.
- Formaldehyde [periplasm] <=> Formaldehyde [cytosol]. Formaldehyde transport via diffusion (periplasm), spontaneous (no gene). MetaNetX MNXR99238.
- Fructoselysine [periplasm] + H+ [periplasm] => Fructoselysine [cytosol] + H+ [cytosol]. Fructoselysine transport via proton symport (periplasm), encoded by frlA [ECW_m3626]. MetaNetX MNXR99656.
- D-Fructuronate [periplasm] + H+ [periplasm] <=> D-Fructuronate [cytosol] + H+ [cytosol]. D-fructuronate transport via proton symport, reversible (periplasm), encoded by gntP [ECW_m4678]. Rhea 28871, 28873; MetaNetX MNXR99658.
- D-Fructose [periplasm] + Phosphoenolpyruvate [cytosol] => D-Fructose 6-phosphate [cytosol] + Pyruvate [cytosol]. Fructose transport via PEP:Pyr PTS (f6p generating) (periplasm), encoded by manX [ECW_m1987] and manY [ECW_m1988] and manZ [ECW_m1989] and ptsH [ECW_m2644] and ptsI [ECW_m2645]. MetaNetX MNXR99662.
- D-Fructose [periplasm] + Phosphoenolpyruvate [cytosol] => D-Fructose 1-phosphate [cytosol] + Pyruvate [cytosol]. D-fructose transport via PEP:Pyr PTS (periplasm), encoded by fruA [ECW_m2368] and fruB [ECW_m2370] and ptsH [ECW_m2644] and ptsI [ECW_m2645]. MetaNetX MNXR99661.
- L-Fucose [periplasm] + H+ [periplasm] <=> L-Fucose [cytosol] + H+ [cytosol]. L-fucose transport via proton symport (periplasm), encoded by fucP [ECW_m3011]. MetaNetX MNXR99703.
- Enterochelin [cytosol] + H+ [periplasm] => Enterochelin [periplasm] + H+ [cytosol]. Enterochelin transport (secretion), encoded by entS [ECW_m0646]. Rhea 29435, 29438; MetaNetX MNXR99550.
- Fumarate [periplasm] + 2 H+ [periplasm] => Fumarate [cytosol] + 2 H+ [cytosol]. Fumarate transport via proton symport (2 H) (periplasm), encoded by dctA [ECW_m3791]. Rhea 29332, 29334; MetaNetX MNXR99711.
- Fumarate [periplasm] + 3 H+ [periplasm] => Fumarate [cytosol] + 3 H+ [cytosol]. Fumarate transport via proton symport (3 H) (periplasm), encoded by dcuA [ECW_m4499] or dcuB [ECW_m4483] or dcuC [ECW_m0676]. MetaNetX MNXR99712.
- ATP [cytosol] + Sn-Glycero-3-phosphoethanolamine [periplasm] + H2O [cytosol] => ADP [cytosol] + Sn-Glycero-3-phosphoethanolamine [cytosol] + H+ [cytosol] + Phosphate [cytosol]. Sn-glycerol-3-phosphoethanolamine transport via ABC system (periplasm), encoded by ugpA [ECW_m3711] and ugpB [ECW_m3712] and ugpC [ECW_m3709] and ugpE [ECW_m3710]. MetaNetX MNXR99883.
- ATP [cytosol] + Glycerophosphoglycerol [periplasm] + H2O [cytosol] => ADP [cytosol] + Glycerophosphoglycerol [cytosol] + H+ [cytosol] + Phosphate [cytosol]. Sn-glycerol-3-phosphoglycerol transport via ABC system (periplasm), encoded by ugpA [ECW_m3711] and ugpB [ECW_m3712] and ugpC [ECW_m3709] and ugpE [ECW_m3710]. MetaNetX MNXR99885.
- ATP [cytosol] + Sn-Glycero-3-phospho-1-inositol [periplasm] + H2O [cytosol] => ADP [cytosol] + Sn-Glycero-3-phospho-1-inositol [cytosol] + H+ [cytosol] + Phosphate [cytosol]. Sn-glycerol-3-phosphoethanolamine transport via ABC system (periplasm), encoded by ugpA [ECW_m3711] and ugpB [ECW_m3712] and ugpC [ECW_m3709] and ugpE [ECW_m3710]. MetaNetX MNXR99887.
- ATP [cytosol] + Sn-Glycero-3-phosphocholine [periplasm] + H2O [cytosol] => ADP [cytosol] + Sn-Glycero-3-phosphocholine [cytosol] + H+ [cytosol] + Phosphate [cytosol]. Sn-glycerol-3-phosphocholine transport via ABC system (periplasm), encoded by ugpA [ECW_m3711] and ugpB [ECW_m3712] and ugpC [ECW_m3709] and ugpE [ECW_m3710]. MetaNetX MNXR99873.

Subsystem: Transport, Inner Membrane